MNXR193180: reaction in the MetaNetX namespace

Reaction: omphalotin A (MNXM1132349) + SVMSTE hexapeptide (MNXM1132350) + a cleaved OphMA peptide (MNXM1134080) = an N-methylated OphMA peptide (MNXM1134079) + H2O (WATER)
Not balanced or not checked.

The same reaction in each source database:
- MetaCyc RXN-21502: an N-methylated OphMA peptide + H2O => a cleaved OphMA peptide + omphalotin A + SVMSTE hexapeptide
